TNIP2: innate immunity interactions
Curated in InnateDB. Organism: Homo sapiens.

- Complex of 3 interactors (physical association). coimmunoprecipitation, epithelial cell, cervical cancer cell line, PMID 15169888
- IKBKG physically interacts with TNIP2 (physical interaction). anti tag coimmunoprecipitation, kidney cell line, PMID 14653779
- IKBKG physically interacts with TNIP2 (physical interaction). gst pull down, PMID 14653779; pull down, PMID 14653779; two hybrid, PMID 21988832
- NFKB1 physically interacts with TNIP2 (physical interaction). anti tag coimmunoprecipitation, kidney cell line, PMID 15169888; gst pull down, kidney cell line, PMID 15169888; pull down, PMID 15169888; two hybrid, PMID 21988832
- TNIP2 interacts with MAP3K8 (physical association). tandem affinity purification, PMID 14743216; anti tag coimmunoprecipitation, epithelial cell, embryonic kidney cell line, PMID 19754427; affinity chromatography technology, PMID 14743216; affinity chromatography technology, PMID 15169888
- TNIP2 interacts with TEK (physical association). two hybrid, PMID 12609966; anti tag coimmunoprecipitation, ovary cell line, PMID 12609966; affinity chromatography technology, PMID 12609966
- TNIP2 physically interacts with MAP3K8 (physical interaction). anti tag coimmunoprecipitation, kidney cell line, PMID 15169888; gst pull down, kidney cell line, PMID 15169888; pull down, PMID 15169888
- TNIP2 physically interacts with TNFAIP3 (physical interaction). two hybrid, PMID 18029035; anti tag coimmunoprecipitation, embryonic kidney cell line, PMID 18029035
- UBC physically interacts with TNIP2 (physical interaction). protein array, PMID 19285159; pull down, PMID 19285159; enzymatic study, PMID 19373254; unspecified method, PMID 19763089; pull down, PMID 19373254